# Cytosol;Golgi apparatus;Nucleoli fibrillar center
Organism: Homo sapiens
Source: HPA subcellular, additional location

Members (4):
1. GASK1B, RBFOX1, SGMS1, SPNS1